Automatic matches of the figure's words to Homo sapiens gene names (unchecked): PDK1, TSC2, TSC1, MDM2, RHEB, GSK3B

Caption: Activation of Akt after joining to PIP3 by its PH domain. PDK1 and PDK2, present in mTORC2, phosphorylate Akt, which will activate and inhibit a series of genes, transcription factors, and proteins, represented in red, such as the TSC complex, which will eventually activate mTORC1, resulting in a series of cellular responses. We have remarked in green the components which are stimulated or overactive in these cells. This figure also shows the main therapies developed to focus on this pathway.
Paper: Signal Transduction Pathways in Breast Cancer: The Important Role of PI3K/Akt/mTOR. Miguel A. Ortega, et al. J Oncol. 2020;2020:9258396. PMC7085392, F3
Pathway figure: Activation of Akt after joining to PIP3 by its PH domain
